Reaction: GDP + CTP = GTP + CDP
Not balanced or not checked.
Compounds:
- GDP (MNXM1103285; chebi:58189), C10H12N5O11P2, charge -3, SMILES NC1=NC2=C(N=CN2[C@@H]2O[C@H](COP(=O)([O-])OP(=O)([O-])[O-])[C@@H](O)[C@H]2O)C(=O)N1
- CTP (MNXM1103718; chebi:37563), C9H12N3O14P3, charge -4, SMILES NC1=NC(=O)N([C@@H]2O[C@H](COP(=O)([O-])OP(=O)([O-])OP(=O)([O-])[O-])[C@@H](O)[C@H]2O)C=C1
- GTP (MNXM1103553; chebi:37565), C10H12N5O14P3, charge -4, SMILES NC1=NC2=C(N=CN2[C@@H]2O[C@H](COP(=O)([O-])OP(=O)([O-])OP(=O)([O-])[O-])[C@@H](O)[C@H]2O)C(=O)N1
- CDP (named as in the source reaction)

The same reaction in each source database:
- SABIO-RK: GDP + CTP = GTP + CDP

Names: nucleoside-diphosphate kinase
EC numbers: 2.7.4.6 (nucleoside-diphosphate kinase)
Source identifiers: SABIO-RK 13459
MetaNetX MNXR132060
